BRB in physiology and diabetes
Regulation of blood-retinal barrier cell-junctions in diabetic retinopathy. Madhuri Rudraraju, et al. Pharmacol Res. ;161:105115-105115. PMC7755666, F2

Ang-1/Tie-2 signaling maintains systemic vascular quiescence by negatively regulating endothelial hyperpermeability and inflammation through the stabilization of TJs via the Akt pathway. In diabetes, there is overt production of VEGF and accumulation of AGE contributing to inflammation, which in turn activates several downstream kinases such as Src, p38MAPK, and Akt pathways. Each of these pathway activations leads to discrete effects on TJ stability. TJ protein turnover through changes in the expression and phosphorylation are the major contributing factors of increased vascular permeability observed in several vascular disorders. Ang-1: Angiopoietin-1, Ang-2: Angiopoietin-2, VEGF: Vascular endothelial Growth Factor, AGEs: Advanced glycation end products, RAGE: Receptor for AGE, TNFα: Tumor necrosis factor α, FoxO1/3a: Forkhead box O family of transcription factors 1/3a, p38MAPK: p38 mitogen-activated protein kinase.

Text mining of the figure suggests these Homo sapiens genes: ANGPT2, VPS51, TEK, AKT1, AKT2, AKT3, TJP1, TJP3, ANGPT1, TM7SF2, CDH1, CDH10, CDH11, CDH12, CDH13, CDH15, CDH16, CDH17, CDH18, CDH19, CDH2, CDH20, CDH22, CDH24, CDH3, CDH4, CDH5, CDH6, CDH7, CDH8, CDH9, VEGFA, VEGFB, VEGFC, VEGFD, PGF, KDR, SRC, FGR, FYN, YES1, AGER, MOK, MAPK1, MAPK3, MAPK11, MAPK12, MAPK13, MAPK14, MAPK8, MAPK9, MAPK10, CRK, AIMP2, GRAP2, AHSA1, POLDIP2, TNF
